MNXR156064: Enoyl-CoA hydratase (16:3(2E,7Z,10Z))

Reaction: 3-hydroxy-(7Z,10Z)-hexadecadienoyl-CoA (MNXM1091795) = (2E,7Z,10Z)-hexadecatrienoyl-CoA (MNXM1093107) + H2O (WATER)
Not balanced or not checked.
Compounds:
- 3-hydroxy-(7Z,10Z)-hexadecadienoyl-CoA (MNXM1091795; biggM:3hhd710coa)
- (2E,7Z,10Z)-hexadecatrienoyl-CoA (MNXM1093107; biggM:hd2710coa)
- H2O (WATER; mnx:WATER), H2O, charge 0, SMILES [H]O[H]

The same reaction in each source database:
- BiGG ECH163_2E7Z10Z_m (Enoyl-CoA hydratase (16:3(2E,7Z,10Z))): 3-hydroxy-(7Z,10Z)-hexadecadienoyl-CoA = H2O H2O + (2E,7Z,10Z)-hexadecatrienoyl-CoA
- BiGG ECH163_2E7Z10Z_x (Enoyl-CoA hydratase (16:3(2E,7Z,10Z))): 3-hydroxy-(7Z,10Z)-hexadecadienoyl-CoA = H2O H2O + (2E,7Z,10Z)-hexadecatrienoyl-CoA
